Selenium (part 3 of 3)
Rattus norvegicus, Comparative Toxicogenomics Database, MeSH D012643

- [Selenium deficiency co-treated with T-2 Toxin] affects hydrocarbon metabolic process, in Heart (PMID 38796086)
- [[Selenium deficiency co-treated with T-2 Toxin] affects hydrocarbon metabolic process] which results in decreased abundance of garcinol, in Heart (PMID 38796086)
- [[Selenium deficiency co-treated with T-2 Toxin] affects hydrocarbon metabolic process] which results in decreased abundance of grayanotoxin I, in Heart (PMID 38796086)
- Selenium inhibits the reaction [arsenite results in increased lactate dehydrogenase activity], in PC12 Cells, Extracellular Space (PMID 29324385)
- Selenium inhibits the reaction [Mercuric Chloride results in increased lactate dehydrogenase activity], in Liver (PMID 24485406)
- Selenium promotes the reaction [Acetylcysteine inhibits the reaction [Mercuric Chloride results in increased lactate dehydrogenase activity]], in Liver (PMID 24485406)
- [Sodium Selenite results in increased abundance of Selenium] inhibits the reaction [barium chloride results in increased lactate dehydrogenase activity], in Heart (PMID 27941167)
- [[Sodium Selenite results in increased abundance of Selenium] which co-treated with Ascorbic Acid] inhibits the reaction [barium chloride results in increased lactate dehydrogenase activity], in Heart (PMID 27941167)
- [Zinc co-treated with Selenium co-treated with Acetylcysteine] inhibits the reaction [dimethyl mercury results in increased lactate dehydrogenase activity], in Blood (PMID 20688495)
- Selenium deficiency results in increased leukocyte migration involved in inflammatory response, in Myocardium (PMID 38796086)
- [T-2 Toxin co-treated with Selenium deficiency] results in increased leukocyte migration involved in inflammatory response, in Myocardium (PMID 38796086)
- [Vitamin E co-treated with Selenium] results in decreased leukotriene B4 biosynthetic process, in Esophagus (PMID 22223226)
- Acetylcysteine promotes the reaction [Selenium inhibits the reaction [Mercuric Chloride results in increased lipid catabolic process]], in Liver (PMID 24485406)
- Acetylcysteine promotes the reaction [Selenium inhibits the reaction [Mercuric Chloride results in increased lipid catabolic process]], in Kidney (PMID 24485406)
- [[gluconic acid results in increased abundance of Magnesium] co-treated with [Sodium Selenite results in increased abundance of Selenium]] inhibits the reaction [Dietary Fats results in increased lipid catabolic process], in Serum (PMID 30031400)
- Selenium inhibits the reaction [arsenite results in increased lipid catabolic process], in PC12 Cells (PMID 29324385)
- Selenium inhibits the reaction [Enrofloxacin results in increased lipid catabolic process], in Testis (PMID 27083143)
- Selenium inhibits the reaction [Mercuric Chloride results in increased lipid catabolic process], in Liver (PMID 24485406)
- Selenium inhibits the reaction [Mercuric Chloride results in increased lipid catabolic process], in Kidney (PMID 24485406)
- Selenium promotes the reaction [Acetylcysteine inhibits the reaction [Mercuric Chloride results in increased lipid catabolic process]], in Liver (PMID 24485406)
- Selenium promotes the reaction [Acetylcysteine inhibits the reaction [Mercuric Chloride results in increased lipid catabolic process]], in Kidney (PMID 24485406)
- [Sodium Selenite results in increased abundance of Selenium] inhibits the reaction [[bisphenol A results in increased lipid catabolic process] which results in increased abundance of Malondialdehyde], in Testis (PMID 30526071)
- [Zinc co-treated with Selenium co-treated with Acetylcysteine] inhibits the reaction [dimethyl mercury results in increased lipid catabolic process], in Liver (PMID 20688495)
- [Zinc co-treated with Selenium co-treated with Acetylcysteine] inhibits the reaction [dimethyl mercury results in increased lipid catabolic process], in Kidney (PMID 20688495)
- [Zinc co-treated with Selenium co-treated with Acetylcysteine] inhibits the reaction [dimethyl mercury results in increased lipid catabolic process], in Brain (PMID 20688495)
- [[gluconic acid results in increased abundance of Magnesium] co-treated with [Sodium Selenite results in increased abundance of Selenium]] inhibits the reaction [Dietary Fats results in increased lipid droplet formation], in Liver (PMID 30031400)
- [Selenium deficiency co-treated with T-2 Toxin] affects lipid metabolic process, in Heart (PMID 38796086)
- [[Selenium deficiency co-treated with T-2 Toxin] affects lipid metabolic process] which results in increased abundance of cholesteryl sulfate, in Heart (PMID 38796086)
- [[Selenium deficiency co-treated with T-2 Toxin] affects lipid metabolic process] which results in increased abundance of Myristic Acid, in Heart (PMID 38796086)
- [Selenium co-treated with retinol acetate co-treated with Ascorbic Acid co-treated with alpha-Tocopherol] inhibits the reaction [[Cadmium results in increased lipid oxidation] which results in increased abundance of Malondialdehyde], in Testis (PMID 33372294)
- [Selenium co-treated with Zinc] inhibits the reaction [[[Lead co-treated with Cadmium co-treated with Mercury co-treated with Arsenic] results in increased lipid oxidation] which results in increased abundance of Malondialdehyde], in Liver (PMID 37676925)
- Selenium inhibits the reaction [Acrylamide results in increased lipid oxidation], in Testis (PMID 37987225)
- Selenium inhibits the reaction [cyfluthrin results in increased lipid oxidation], in Liver (PMID 23595963)
- Selenium inhibits the reaction [[[Lead co-treated with Cadmium co-treated with Mercury co-treated with Arsenic] results in increased lipid oxidation] which results in increased abundance of Malondialdehyde], in Liver (PMID 37676925)
- Selenium inhibits the reaction [nickel sulfate results in increased lipid oxidation], in Liver (PMID 34612572)
- Selenium inhibits the reaction [[nickel sulfate results in increased lipid oxidation] which results in increased abundance of Malondialdehyde], in Liver (PMID 34612572)
- Selenium inhibits the reaction [nickel chloride affects liver morphogenesis], in Liver (PMID 21618677)
- Selenium inhibits the reaction [9,10-Dimethyl-1,2-benzanthracene results in increased membrane lipid catabolic process], in Liver (PMID 6413056)
- Selenium promotes the reaction [Iron-Dextran Complex results in increased membrane lipid catabolic process] (PMID 7288501)
- Selenium promotes the reaction [Pentylenetetrazole results in increased membrane lipid catabolic process], in Cerebral Cortex, Microsomes (PMID 18949505)
- [Sodium Selenite results in increased abundance of Selenium] inhibits the reaction [[barium chloride results in increased membrane lipid catabolic process] which results in increased abundance of Malondialdehyde], in Heart (PMID 27941167)
- [[Sodium Selenite results in increased abundance of Selenium] which co-treated with Ascorbic Acid] inhibits the reaction [[barium chloride results in increased membrane lipid catabolic process] which results in increased abundance of Malondialdehyde], in Heart (PMID 27941167)
- Selenium inhibits the reaction [nickel sulfate results in increased metal ion transport], in Liver (PMID 34612572)
- Selenium inhibits the reaction [[nickel sulfate results in increased metal ion transport] which results in increased uptake of Nickel], in Liver (PMID 34612572)
- Selenium deficiency affects mitochondrion organization, in Myocardium, Mitochondria (PMID 38796086)
- [T-2 Toxin co-treated with Selenium deficiency] affects mitochondrion organization, in Myocardium, Mitochondria (PMID 38796086)
- [silver acetate affects monoatomic ion homeostasis] which results in decreased abundance of Selenium, in Serum (PMID 33779765)
- [Selenium co-treated with retinol acetate co-treated with Ascorbic Acid co-treated with alpha-Tocopherol] inhibits the reaction [Cadmium results in increased necrotic cell death], in Seminiferous Tubules (PMID 33372294)
- Selenium deficiency promotes the reaction [T-2 Toxin results in increased negative regulation of cell population proliferation], in Myocytes, Cardiac, Cells, Cultured (PMID 30629952)
- [Vitamin E co-treated with Selenium] affects negative regulation of cell population proliferation, in Esophagus (PMID 22223226)
- [Zinc co-treated with Selenium] inhibits the reaction [Streptozocin results in increased negative regulation of feeding behavior] (PMID 32233808)
- [Sodium Selenite results in increased abundance of Selenium] inhibits the reaction [barium chloride results in increased negative regulation of glutathione peroxidase activity], in Heart (PMID 27941167)
- [[Sodium Selenite results in increased abundance of Selenium] which co-treated with Ascorbic Acid] inhibits the reaction [barium chloride results in increased negative regulation of glutathione peroxidase activity], in Heart (PMID 27941167)
- [Vitamin E co-treated with Selenium] affects negative regulation of NF-kappaB transcription factor activity, in Esophagus (PMID 22223226)
- Selenium inhibits the reaction [nickel sulfate results in increased negative regulation of phosphatidylinositol 3-kinase activity], in Liver (PMID 34612572)
- [Vitamin E co-treated with Selenium] affects negative regulation of prostaglandin biosynthetic process, in Esophagus (PMID 22223226)
- Selenium inhibits the reaction [nickel sulfate results in increased negative regulation of protein kinase B signaling], in Liver (PMID 34612572)
- [Sodium Selenite results in increased abundance of Selenium] inhibits the reaction [barium chloride results in increased negative regulation of superoxide dismutase activity], in Heart (PMID 27941167)
- [Selenium deficiency co-treated with T-2 Toxin] affects nicotine metabolic process, in Heart (PMID 38796086)
- [[Selenium deficiency co-treated with T-2 Toxin] affects nicotine metabolic process] which results in decreased abundance of Nicotine, in Heart (PMID 38796086)
- [Selenium co-treated with Zinc] inhibits the reaction [[[Lead co-treated with Cadmium co-treated with Mercury co-treated with Arsenic] affects nitric oxide metabolic process] which results in increased abundance of Nitric Oxide], in Liver (PMID 37676925)
- Selenium inhibits the reaction [[[Lead co-treated with Cadmium co-treated with Mercury co-treated with Arsenic] affects nitric oxide metabolic process] which results in increased abundance of Nitric Oxide], in Liver (PMID 37676925)
- Selenium deficiency affects peptide metabolic process, in Heart (PMID 38796086)
- [Selenium deficiency affects peptide metabolic process] which results in increased abundance of valylleucine, in Heart (PMID 38796086)
- [[Selenium deficiency co-treated with arginylvaline] affects peptide metabolic process] which results in decreased abundance of T-2 Toxin, in Heart (PMID 38796086)
- [Selenium deficiency co-treated with T-2 Toxin] affects peptide metabolic process, in Heart (PMID 38796086)
- [[Selenium deficiency co-treated with T-2 Toxin] affects peptide metabolic process] which results in decreased abundance of arginyl-glutamine, in Heart (PMID 38796086)
- [[Selenium deficiency co-treated with T-2 Toxin] affects peptide metabolic process] which results in decreased abundance of histidylglycine, in Heart (PMID 38796086)
- [[Selenium deficiency co-treated with T-2 Toxin] affects peptide metabolic process] which results in decreased abundance of lysylproline, in Heart (PMID 38796086)
- [[Selenium deficiency co-treated with T-2 Toxin] affects peptide metabolic process] which results in decreased abundance of prolylarginine, in Heart (PMID 38796086)
- [[Selenium deficiency co-treated with T-2 Toxin] affects peptide metabolic process] which results in increased abundance of valylleucine, in Heart (PMID 38796086)
- Selenium deficiency affects phospholipid metabolic process, in Heart (PMID 38796086)
- [Selenium deficiency affects phospholipid metabolic process] which results in decreased abundance of We 201, in Heart (PMID 38796086)
- [Selenium deficiency co-treated with T-2 Toxin] affects phospholipid metabolic process, in Heart (PMID 38796086)
- [[Selenium deficiency co-treated with T-2 Toxin] affects phospholipid metabolic process] which results in increased abundance of 1,2-oleoylphosphatidylcholine, in Heart (PMID 38796086)
- [[Selenium deficiency co-treated with T-2 Toxin] affects phospholipid metabolic process] which results in increased abundance of We 201, in Heart (PMID 38796086)
- [Sodium Selenite results in increased abundance of Selenium] inhibits the reaction [[Cadmium Chloride results in increased abundance of Cadmium] which affects placenta blood vessel development], in Placenta, Capillaries (PMID 35384129)
- Selenium deficiency promotes the reaction [T-2 Toxin results in increased positive regulation of apoptotic process], in Myocytes, Cardiac, Cells, Cultured (PMID 30629952)
- Selenium deficiency inhibits the reaction [T-2 Toxin results in increased positive regulation of autophagy], in Myocytes, Cardiac, Cells, Cultured (PMID 30629952)
- Selenium inhibits the reaction [cyfluthrin results in decreased positive regulation of glutathione peroxidase activity], in Liver (PMID 23595963)
- [Sodium Selenite results in increased abundance of Selenium] inhibits the reaction [barium chloride results in increased positive regulation of hydrogen peroxide biosynthetic process], in Heart (PMID 27941167)
- [[Sodium Selenite results in increased abundance of Selenium] which co-treated with Ascorbic Acid] inhibits the reaction [barium chloride results in increased positive regulation of hydrogen peroxide biosynthetic process], in Heart (PMID 27941167)
- Selenium inhibits the reaction [[Dietary Fats co-treated with Cholesterol] results in increased positive regulation of MAPK cascade], in Brain (PMID 30695686)
- Selenium inhibits the reaction [[Dietary Fats co-treated with Cholesterol] results in increased positive regulation of necrotic cell death], in Hippocampus, Pyramidal Cells (PMID 30695686)
- Selenium inhibits the reaction [[Dietary Fats co-treated with Cholesterol] results in increased positive regulation of neuron death], in Frontal Lobe (PMID 30695686)
- [Sodium Selenite results in increased abundance of Selenium] inhibits the reaction [barium chloride results in increased positive regulation of response to oxidative stress], in Heart (PMID 27941167)
- [[Sodium Selenite results in increased abundance of Selenium] which co-treated with Ascorbic Acid] inhibits the reaction [barium chloride results in increased positive regulation of response to oxidative stress], in Heart (PMID 27941167)
- Selenium inhibits the reaction [cyfluthrin results in decreased positive regulation of superoxide dismutase activity], in Liver (PMID 23595963)
- Selenium inhibits the reaction [nickel sulfate results in increased positive regulation of superoxide dismutase activity], in Liver (PMID 34612572)
- Selenium deficiency affects prostaglandin metabolic process, in Heart (PMID 38796086)
- [Selenium deficiency affects prostaglandin metabolic process] which results in decreased abundance of Epoprostenol, in Heart (PMID 38796086)
- Selenium deficiency inhibits the reaction [T-2 Toxin results in increased protein lipidation involved in autophagosome assembly], in Myocytes, Cardiac, Cells, Cultured (PMID 30629952)
- Selenium inhibits the reaction [Potassium Iodide results in decreased protein tyrosine phosphatase activity], in Thyroid Gland, Cell Line (PMID 38013145)
- Selenium inhibits the reaction [arsenite results in increased protein ubiquitination], in PC12 Cells (PMID 29324385)
- [Selenium deficiency co-treated with T-2 Toxin] affects purine nucleoside metabolic process, in Heart (PMID 38796086)
- [[Selenium deficiency co-treated with T-2 Toxin] affects purine nucleoside metabolic process] which results in decreased abundance of N-methyladenosine, in Heart (PMID 38796086)
- [[Selenium deficiency co-treated with T-2 Toxin] affects purine nucleoside metabolic process] which results in increased abundance of Adenosine, in Heart (PMID 38796086)
- [Selenium co-treated with retinol acetate co-treated with Ascorbic Acid co-treated with alpha-Tocopherol] inhibits the reaction [[Cadmium results in increased reactive oxygen species metabolic process] which results in increased abundance of Reactive Oxygen Species], in Testis (PMID 33372294)
- Selenium inhibits the reaction [[Potassium Iodide affects reactive oxygen species metabolic process] which results in increased abundance of Reactive Oxygen Species], in Thyroid Gland, Cell Line, Intracellular Space (PMID 38013145)
- Selenium results in decreased response to oxidative stress, in Cerebral Cortex, Microsomes (PMID 18949505)
- [Zinc co-treated with Selenium] inhibits the reaction [Streptozocin affects seminiferous tubule development], in Epididymis (PMID 32233808)
- [Selenium co-treated with retinol acetate co-treated with Ascorbic Acid co-treated with alpha-Tocopherol] inhibits the reaction [Cadmium results in decreased spermatogenesis], in Seminiferous Tubules (PMID 33372294)
- [Zinc co-treated with Selenium] inhibits the reaction [Streptozocin results in decreased spermatogenesis], in Epididymis (PMID 32233808)
- Selenium inhibits the reaction [Acrylamide results in decreased sperm motility], in Epididymis, Spermatozoa (PMID 37987225)
- Selenium deficiency affects sphingosine metabolic process, in Heart (PMID 38796086)
- [Selenium deficiency affects sphingosine metabolic process] which results in decreased abundance of Sphingosine, in Heart (PMID 38796086)
- [Selenium deficiency co-treated with T-2 Toxin] affects sphingosine metabolic process, in Heart (PMID 38796086)
- [[Selenium deficiency co-treated with T-2 Toxin] affects sphingosine metabolic process] which results in increased abundance of N-palmitoylsphingosine, in Heart (PMID 38796086)
- [Selenium deficiency co-treated with T-2 Toxin] affects steroid metabolic process, in Heart (PMID 38796086)
- [[Selenium deficiency co-treated with T-2 Toxin] affects steroid metabolic process] which results in decreased abundance of 7-ketocholesterol, in Heart (PMID 38796086)
- [[Selenium deficiency co-treated with T-2 Toxin] affects steroid metabolic process] which results in decreased abundance of Norethindrone Acetate, in Heart (PMID 38796086)
- [Selenium deficiency co-treated with T-2 Toxin] affects sulfur compound metabolic process, in Heart (PMID 38796086)
- [[Selenium deficiency co-treated with T-2 Toxin] affects sulfur compound metabolic process] which results in increased abundance of Pantetheine, in Heart (PMID 38796086)
- [Aluminum co-treated with Lead co-treated with Mercury co-treated with Manganese co-treated with Selenium co-treated with Zinc] results in decreased superoxide dismutase activity, in Cerebellum (PMID 37415728)
- [Aluminum co-treated with Lead co-treated with Mercury co-treated with Manganese co-treated with Selenium] results in decreased superoxide dismutase activity, in Cerebellum (PMID 37415728)
- Selenium inhibits the reaction [Acrylamide results in decreased superoxide dismutase activity], in Testis (PMID 37987225)
- Selenium inhibits the reaction [Enrofloxacin results in decreased superoxide dismutase activity], in Testis (PMID 27083143)
- Selenium inhibits the reaction [Mercuric Chloride results in decreased superoxide dismutase activity], in Liver (PMID 24485406)
- Selenium inhibits the reaction [Mercuric Chloride results in decreased superoxide dismutase activity], in Kidney (PMID 24485406)
- Selenium promotes the reaction [Acetylcysteine inhibits the reaction [Mercuric Chloride results in decreased superoxide dismutase activity]], in Kidney (PMID 24485406)
- Selenium promotes the reaction [Acetylcysteine inhibits the reaction [Mercuric Chloride results in decreased superoxide dismutase activity]], in Liver (PMID 24485406)
- Selenium deficiency affects taurine metabolic process, in Heart (PMID 38796086)
- [Selenium deficiency affects taurine metabolic process] which results in decreased abundance of Taurine, in Heart (PMID 38796086)
- [Selenium deficiency co-treated with T-2 Toxin] affects taurine metabolic process, in Heart (PMID 38796086)
- [[Selenium deficiency co-treated with T-2 Toxin] affects taurine metabolic process] which results in increased abundance of Taurochenodeoxycholic Acid, in Heart (PMID 38796086)
- [Selenium co-treated with retinol acetate co-treated with Ascorbic Acid co-treated with alpha-Tocopherol] inhibits the reaction [[Cadmium affects testosterone biosynthetic process] which results in decreased abundance of Testosterone], in Testis (PMID 33372294)
- Selenium inhibits the reaction [[Acrylamide affects testosterone biosynthetic process] which results in decreased abundance of Dihydrotestosterone], in Serum (PMID 37987225)
- Selenium inhibits the reaction [Enrofloxacin results in decreased testosterone biosynthetic process], in Testis (PMID 27083143)
- Selenium deficiency affects triethanolamine metabolic process, in Heart (PMID 38796086)
- [Selenium deficiency affects triethanolamine metabolic process] which results in decreased abundance of triethanolamine, in Heart (PMID 38796086)
- [Selenium deficiency co-treated with T-2 Toxin] affects triethanolamine metabolic process, in Heart (PMID 38796086)
- [[Selenium deficiency co-treated with T-2 Toxin] affects triethanolamine metabolic process] which results in decreased abundance of triethanolamine, in Heart (PMID 38796086)
- Acetylcysteine promotes the reaction [Selenium inhibits the reaction [Mercuric Chloride results in increased triglyceride biosynthetic process]], in Liver (PMID 24485406)
- [[gluconic acid results in increased abundance of Magnesium] co-treated with [Sodium Selenite results in increased abundance of Selenium]] inhibits the reaction [Dietary Fats results in increased triglyceride biosynthetic process], in Serum (PMID 30031400)
- Selenium inhibits the reaction [Mercuric Chloride results in increased triglyceride biosynthetic process], in Liver (PMID 24485406)
- Selenium promotes the reaction [Acetylcysteine inhibits the reaction [Mercuric Chloride results in increased triglyceride biosynthetic process]], in Liver (PMID 24485406)
- [Sodium Selenite results in increased abundance of Selenium] inhibits the reaction [[barium chloride affects triglyceride homeostasis] which results in increased abundance of Triglycerides], in Plasma (PMID 27941167)
- [[Sodium Selenite results in increased abundance of Selenium] which co-treated with Ascorbic Acid] inhibits the reaction [[barium chloride affects triglyceride homeostasis] which results in increased abundance of Triglycerides], in Plasma (PMID 27941167)
- [Selenium deficiency co-treated with T-2 Toxin] affects uracil metabolic process, in Heart (PMID 38796086)
- [[Selenium deficiency co-treated with T-2 Toxin] affects uracil metabolic process] which results in decreased abundance of Uracil, in Heart (PMID 38796086)
- [Selenium deficiency co-treated with T-2 Toxin] affects vitamin E metabolic process, in Heart (PMID 38796086)
- [[Selenium deficiency co-treated with T-2 Toxin] affects vitamin E metabolic process] which results in increased abundance of alpha-Tocopherol, in Heart (PMID 38796086)
- [Zinc co-treated with Selenium] inhibits the reaction [[Streptozocin affects zinc ion homeostasis] which results in decreased abundance of Zinc], in Serum (PMID 32233808)
